alpha-D-Glc-(1->3)-L-alpha-D-Hep-(1->3)-L-alpha-D-Hep-(1->5)-[alpha-Kdo-(2->4)]-alpha-Kdo-(2->6)-lipid A (cpd40117) in ModelSEED biochemistry

formula C130H230N2O56P2, charge -6; SMILES CCCCCCCCCCCCCC(=O)O[C@H](CCCCCCCCCCC)CC(=O)O[C@@H]1[C@@H](NC(=O)C[C@@H](CCCCCCCCCCC)OC(=O)CCCCCCCCCCC)[C@H](OC[C@H]2O[C@H](OP(=O)([O-])[O-])[C@H](NC(=O)C[C@H](O)CCCCCCCCCCC)[C@@H](OC(=O)C[C@H](O)CCCCCCCCCCC)[C@@H]2O)O[C@H](CO[C@]2(C(=O)[O-])C[C@@H](O[C@]3(C(=O)[O-])C[C@@H](O)[C@@H](O)[C@@H]([C@H](O)CO)O3)[C@@H](O[C@H]3O[C@H]([C@@H](O)CO)[C@@H](O)[C@H](O[C@H]4O[C@H]([C@@H](O)CO)[C@@H](O)[C@H](O[C@H]5O[C@H](CO)[C@@H](O)[C@H](O)[C@H]5O)[C@@H]4O)[C@@H]3O)[C@@H]([C@H](O)CO)O2)[C@H]1OP(=O)([O-])[O-]; InChIKey UMRPQNDYTAXFNB-AVRUCYGASA-H

Synonyms: alpha-D-Glc-(1->3)-L-alpha-D-Hep-(1->3)-L-alpha-D-Hep-(1->5)-[alpha-Kdo-(2->4)]-alpha-Kdo-(2->6)-lipid A hexaanion; alpha-D-Glc-(1->3)-L-alpha-D-Hep-(1->3)-L-alpha-D-Hep-(1->5)-[alpha-Kdo-(2->4)]-alpha-Kdo-(2->6)-lipid A(6-); glucosyl-(heptosyl)2-(KDO)2-lipid A; glucosyl-(heptosyl)2-(KDO)2-lipid A hexaanion

ChEBI 61997

Formed in:
- UDP-glucose + L-alpha-D-Hep-(1->3)-L-alpha-D-Hep-(1->5)-[alpha-Kdo-(2->4)]-alpha-Kdo-(2->6)-lipid A => UDP + H+ + alpha-D-Glc-(1->3)-L-alpha-D-Hep-(1->3)-L-alpha-D-Hep-(1->5)-[alpha-Kdo-(2->4)]-alpha-Kdo-(2->6)-lipid A (rxn49916)
Consumed in:
- ATP + alpha-D-Glc-(1->3)-L-alpha-D-Hep-(1->3)-L-alpha-D-Hep-(1->5)-[alpha-Kdo-(2->4)]-alpha-Kdo-(2->6)-lipid A => ADP + H+ + alpha-D-Glc-(1->3)-L-alpha-D-Hep-(1->3)-4-O-PO3(2-)-L-alpha-D-Hep-(1->5)-[alpha-Kdo-(2->4)]-alpha-Kdo-(2->6)-lipid A (rxn49917)